Reaction: 1,4-Dihydroxynaphthalene <-> 1,4-Naphthoquinone (SABIO-RK)
Pathways: Metabolism of xenobiotics by cytochrome P450
KEGG Reaction: R07019